Organism: Saccharomyces cerevisiae S288C
Source: YHTP2008, clusters from affinity purification and mass spectrometry

Subunits:
APC1
APC2
APC4
APC5
APC9
CDC16
CDC23
CDC26
CDC27
DOC1
MND2

Related known complex: Anaphase promoting complex (APC)

Complex: High-throughput cluster 20